Cd3d (MGI:MGI:88331)
GO-CAM causal activity model. Organism: Mus musculus.

Other statements:
- Cd3d (part of T cell receptor complex) [GO_REF:0000008]
- Cd3d (part of alpha-beta T cell receptor complex (part of T cell)) [PMID 9208839]